Equation: (1'S)-averantin + NADP(+) = norsolorinic acid + NADPH + H(+)
Left side:
- (1'S)-averantin [(S)-averantin(1−)]: CHEBI:77899; formula C20H19O7, charge -1; SMILES CCCCC[C@H](O)c1c(O)cc2c(c1O)C(=O)c1c(O)cc([O-])cc1C2=O
- NADP(+) [NADP(3−)]: CHEBI:58349; formula C21H25N7O17P3, charge -3; SMILES NC(=O)c1ccc[n+]([C@@H]2O[C@H](COP(=O)([O-])OP(=O)([O-])OC[C@H]3O[C@@H](n4cnc5c(N)ncnc54)[C@H](OP(=O)([O-])[O-])[C@@H]3O)[C@@H](O)[C@H]2O)c1
Right side:
- norsolorinic acid [norsolorinate(1−)]: CHEBI:71533; formula C20H17O7, charge -1; SMILES CCCCCC(=O)c1c(O)cc2c(c1O)C(=O)c1c(O)cc([O-])cc1C2=O
- NADPH [NADPH(4−)]: CHEBI:57783; formula C21H26N7O17P3, charge -4; SMILES NC(=O)C1=CN([C@@H]2O[C@H](COP(=O)([O-])OP(=O)([O-])OC[C@H]3O[C@@H](n4cnc5c(N)ncnc54)[C@H](OP(=O)([O-])[O-])[C@@H]3O)[C@@H](O)[C@H]2O)C=CC1
- H(+) [hydron]: CHEBI:15378; formula H, charge 1; SMILES [H+]
Reaction SMILES (left to right): CCCCC[C@H](O)C1=C(O)C2=C(C=C1O)C(=O)C1=C(C2=O)C(O)=CC([O-])=C1.NC(=O)C1=CC=C[N+]([C@@H]2O[C@H](COP(=O)([O-])OP(=O)([O-])OC[C@H]3O[C@@H](N4C=NC5=C4N=CN=C5N)[C@H](OP(=O)([O-])[O-])[C@@H]3O)[C@@H](O)[C@H]2O)=C1>>CCCCCC(=O)C1=C(O)C=C2C(=O)C3=C(C(=O)C2=C1O)C(O)=CC([O-])=C3.NC(=O)C1=CN([C@@H]2O[C@H](COP(=O)([O-])OP(=O)([O-])OC[C@H]3O[C@@H](N4C=NC5=C4N=CN=C5N)[C@H](OP(=O)([O-])[O-])[C@@H]3O)[C@@H](O)[C@H]2O)C=CC1.[H+]
Status: approved, chemically balanced.

Enzymes curated in Swiss-Prot (3 proteins, 3 organisms):
- Aspergillus parasiticus (strain ATCC 56775 / NRRL 5862 / SRRC 143 / SU-1): aflD (Q00278; physiological direction right-to-left; experimental; PMID:10584035)
- Aspergillus nidulans (strain FGSC A4 / ATCC 38163 / CBS 112.46 / NRRL 194 / M139) (Emericella nidulans): stcE (Q00674; by similarity)
- Dothistroma septosporum (strain NZE10 / CBS 128990) (Red band needle blight fungus) (Mycosphaerella pini): Nor1 (M2Y1A3; by similarity)

Literature: PMID:10584035, PMID:8368836

Enzyme classification: EC 1.1.1.349, norsolorinic acid ketoreductase
Gene Ontology function: GO:0140393 norsolorinic acid ketoreductase activity
Cross-references: KEGG R10309; MetaCyc RXN-9480
Rhea entry RHEA:35447.
